Reaction catalysed:
- 5-amino-6-(5-phospho-D-ribitylamino)uracil + NADP(+) = 5-amino-6-(5-phospho-D-ribosylamino)uracil + NADPH + H(+)
Rhea reactions: 5-amino-6-(5-phospho-D-ribitylamino)uracil + NADP(+) = 5-amino-6-(5-phospho-D-ribosylamino)uracil + NADPH + H(+) (RHEA:17845)
Cofactors recorded on its proteins: Zn(2+) (14)
Pathways recorded on its proteins:
- Cofactor biosynthesis; riboflavin biosynthesis; 5-amino-6-(D-ribitylamino)uracil from GTP (32)

Swiss-Prot proteins (18 in 18 organisms):
- Actinobacillus pleuropneumoniae (Haemophilus pleuropneumoniae): ribD (P50853)
- Aquifex aeolicus (strain VF5): ribD (O66534)
- Arabidopsis thaliana (Mouse-ear cress): PYRR (Q9STY4)
- Bacillus amyloliquefaciens (Bacillus velezensis): ribD (P70814)
- Bacillus subtilis (strain 168): ribD (P17618)
- Buchnera aphidicola subsp. Acyrthosiphon pisum (strain APS) (Acyrthosiphon pisum symbiotic bacterium): ribD2 (P57534)
- Buchnera aphidicola subsp. Baizongia pistaciae (strain Bp): ribD (Q89AB0)
- Buchnera aphidicola subsp. Schizaphis graminum (strain Sg): ribD2 (Q8K9A3)
- Chlamydia muridarum (strain MoPn / Nigg): ribD (Q9PLJ6)
- Chlamydia pneumoniae (Chlamydophila pneumoniae): ribD (Q9Z735)
- Chlamydia trachomatis serovar D (strain ATCC VR-885 / DSM 19411 / UW-3/Cx): ribD (O84735)
- Corynebacterium ammoniagenes (Brevibacterium ammoniagenes): ribD (O24750)
- Escherichia coli (strain K12): ribD (P25539)
- Haemophilus influenzae (strain ATCC 51907 / DSM 11121 / KW20 / Rd): ribD (P44326)
- Mycobacterium tuberculosis (strain ATCC 25618 / H37Rv): ribD (P9WPH1)
- Mycobacterium tuberculosis (strain CDC 1551 / Oshkosh): ribD (P9WPH0)
- Synechocystis sp. (strain ATCC 27184 / PCC 6803 / Kazusa): ribD (Q55158)
- Zea mays (Maize): PYRR (K7WIZ6)

This is EC 1.1.1.193, 5-amino-6-(5-phosphoribosylamino)uracil reductase.
Class: Oxidoreductases (EC 1.-.-.-) > Acting on the CH-OH group of donors (EC 1.1.-.-) > With NAD(+) or NADP(+) as acceptor (EC 1.1.1.-)
